TRAF6 Mediated Induction of the antiviral cytokine IFN-alpha/beta cascade
Signed pathway graph from Reactome. Organism: Homo sapiens.

- ATP activates or gives rise to (+) MAPK1; MAPK8; Activated IKK Complex; ADP; ATF2
- MAPK8 activates or gives rise to (+) MAPK8; ADP
- NFkB Complex is a complex of IkBs:NFkB Complex, ATP
- NFkB Complex activates or gives rise to (+) NFkB Complex
- Inhibitor of KappaB kinase (IKK) Complex activates or gives rise to (+) Activated IKK Complex; ADP
- Phospho-NF-kappaB Inhibitor is released or formed from Activated IKK Complex, IkBs:NFkB Complex, ATP
- Viral dsRNA:TLR3:TRIF:TRAF6:TAK1:TAB1:TAB2 Complex is a complex of MAP3K7IP2, MAP3K7, MAP3K7IP1, Viral dsRNA:TLR3:TRIF:TRAF6 Complex
- Activated TRAF6:Phospho-TAK1:TAB1:Phospho-Tab2 Complex is a complex of Viral dsRNA:TLR3:TRIF:TRAF6:TAK1:TAB1:TAB2 Complex, ATP
- Activated TRAF6:Phospho-TAK1:TAB1:Phospho-Tab2 Complex activates or gives rise to (+) MAPK1; ADP
- MAPK1 activates or gives rise to (+) ADP; MAPK1; ATF2
- ATF2 activates or gives rise to (+) ADP
- ADP is released or formed from IkBs:NFkB Complex, Viral dsRNA:TLR3:TRIF:TRAF6:TAK1:TAB1:TAB2 Complex, ATP
- AP-1 is a complex of JUN, ATF2
- Viral dsRNA:TLR3:TRIF complex is a complex of Viral dsRNA:TLR3:TRIF:TRAF6:TAK1:TAB1:TAB2 Complex, ATP
- Viral dsRNA:TLR3:TRIF:TRAF6 Complex is a complex of Viral dsRNA:TLR3:TRIF complex, TRAF6

Genes (9): ATF2, JUN, MAP3K7, MAPK1, MAPK8, TAB1, TAB2, TLR3, TRAF6